Organism: Homo sapiens

Regulation collected from pathway and interaction resources:
AR (Androgen receptor) regulates transcription of [this gene product] [HTRIdb; PMID 20610535]

Target: ERC2-IT1
Identifier: O76042
Protein name: Putative uncharacterized protein encoded by ERC2-IT1